Candidate Mus musculus genes, from OCR of the figure and alias matching: hs, Sufu, Iscu

Caption: Both the Suf (above, blue) and Isc (below, green) pathways follow the same general steps of FeS cluster synthesis: sulfur mobilization, cluster assembly, and cluster transfer.
Paper: The Suf Iron-Sulfur Cluster Synthesis Pathway Is Required for Apicoplast Maintenance in Malaria Parasites. Jolyn E. Gisselberg, et al. PLoS Pathog. 2013 Sep;9(9):e1003655. PMC3784473, F1
Pathway figure: The Suf Iron-Sulfur Cluster Synthesis Pathway Is Required for Apicoplast Maintenance in Malaria Parasites
